Organism: Thermoanaerobacterium thermosaccharolyticum (strain ATCC 7956 / DSM 571 / NCIMB 9385 / NCA 3814 / NCTC 13789 / WDCM 00135 / 2032) (Clostridium thermosaccharolyticum)

Member: 3-hydroxybutyryl-CoA dehydrogenase, gene hbd (Tthe_1657), UniProt P77851, EC 1.1.1.157
  (3S)-3-hydroxybutanoyl-CoA + NADP(+) = acetoacetyl-CoA + NADPH + H(+) [RHEA:16197]

Pathway: butanoate metabolism (lipid metabolism) in Thermoanaerobacterium thermosaccharolyticum (strain ATCC 7956 / DSM 571 / NCIMB 9385 / NCA 3814 / NCTC 13789 / WDCM 00135 / 2032) (Clostridium thermosaccharolyticum).
